Relations of Homo sapiens PI16 in Comparative Toxicogenomics Database, through Pathway Commons
Gene-to-gene relations here were derived automatically, often by joining two papers through a shared chemical. They need not mean that one gene acts on the other.

PI16 is affected by 2,2',5,5'-tetrachlorobiphenyl [PMID 36804509]; CGP 52608 [PMID 28238834]; S-(1,2-dichlorovinyl)-L-cysteine [PMID 35811015]; bisphenol A [PMID 31601247]; doxorubicin [PMID 29803840]; fulvestrant [PMID 31601247]; lipopolysaccharide [PMID 35811015]; paracetamol [PMID 22230336]; poly(amido amine) [PMID 23806026]; propanal [PMID 26079696]; silicon dioxide [PMID 23806026].
PI16 is in a complex with RORA.